Estrogens
organism not stated, Comparative Toxicogenomics Database, MeSH D004967

Estrogens affects the expression of:
- HSPB8, PGR, TFF1, TSKU (PMID 22071320)

Estrogens results in decreased expression of:
- PROS1, SERPINC1 (PMID 11461176)

Estrogens results in increased activity of protein mutant form:
- AR (PMID 28757136)

Estrogens affects the localization of protein:
- ESR1 (PMID 22038807)

Estrogens results in increased activity of protein:
- F7 (PMID 11461176)

Estrogens results in decreased activity of protein:
- SLC6A3 (PMID 11424955)

Interactions in context:
- ABCG2 protein affects the transport of Estrogens (PMID 14683478)
- Estrogens inhibits the reaction [Glucocorticoids results in decreased expression of BCL2] (PMID 16007339)
- Aromatase Inhibitors inhibits the reaction [CYP19A1 protein affects the chemical synthesis of Estrogens] (PMID 15992333)
- CYP19A1 protein affects the chemical synthesis of Estrogens (PMID 14580722, 15983630, 16039845)
- CYP19A1 protein results in increased chemical synthesis of Estrogens (PMID 21854827)
- [CYP19A1 protein results in increased metabolism of Androgens] which results in increased chemical synthesis of Estrogens (PMID 10814527)
- IL1B protein promotes the reaction [CYP19A1 protein affects the chemical synthesis of Estrogens] (PMID 15983630)
- IL6 protein promotes the reaction [CYP19A1 protein affects the chemical synthesis of Estrogens] (PMID 15983630)
- TNF protein promotes the reaction [CYP19A1 protein affects the chemical synthesis of Estrogens] (PMID 15983630)
- [Troglitazone results in decreased activity of CYP19A1 protein] inhibits the reaction [[CYP19A1 protein results in increased metabolism of Androgens] which results in increased chemical synthesis of Estrogens] (PMID 10814527)
- CYP1B1 protein results in increased hydroxylation of Estrogens (PMID 15342454)
- [LPO protein co-treated with Hydrogen Peroxide] results in increased metabolism of Estrogens (PMID 23762435)
- [[LPO protein co-treated with Hydrogen Peroxide] results in increased metabolism of Estrogens] which results in increased chemical synthesis of quinone methide metabolite (PMID 23762435)
- Estrogens affects the expression of and affects the activity of NOS3 protein (PMID 14610283)

Effects on cell and tissue processes:
- [OXT protein co-treated with Estrogens co-treated with Progesterone] results in increased cell differentiation, in Mammary Glands, Animal (PMID 8344220)
- [OXT protein co-treated with Estrogens co-treated with Progesterone] results in increased cell population proliferation, in Mammary Glands, Animal, Epithelial Cells (PMID 8344220)
